Pathway: methylglyoxal degradation
Organism: Escherichia coli O127:H6 (strain E2348/69 / EPEC)

Class: Secondary metabolite metabolism

Sub-pathway: (R)-lactate from methylglyoxal
Step 2 of 2: Hydroxyacylglutathione hydrolase, gene gloB (E2348C_0212), UniProt B7UJA8, EC 3.1.2.6
  an S-(2-hydroxyacyl)glutathione + H2O = a 2-hydroxy carboxylate + glutathione + H(+) [RHEA:21864]
  Cofactors: Zn(2+)
  Evidence for the pathway: by sequence model
